One subsystem of iND750, a genome-scale metabolic model of Saccharomyces cerevisiae S288C: 3 reactions and 3 genes.

1. Xylose reductase, EC 1.1.1.307, 1.1.1.21
   H+ + Nicotinamide adenine dinucleotide phosphate - reduced + D-Xylose → Nicotinamide adenine dinucleotide phosphate + Xylitol  (cytosol)
   Genes: GRE3
   Rhea 27447, 27448; KEGG R01431; MetaNetX MNXR105261

2. Xylitol dehydrogenase  D xyulose forming, EC 1.1.1.14, 1.1.1.9
   Nicotinamide adenine dinucleotide + Xylitol → H+ + Nicotinamide adenine dinucleotide - reduced + D-Xylulose  (cytosol)
   Genes: XYL2
   Rhea 20435, 20434; KEGG R01896; MetaNetX MNXR105262

3. Xylulokinase, EC 2.7.1.17
   ATP + D-Xylulose → ADP + H+ + D-Xylulose 5-phosphate  (cytosol)
   Genes: XKS1
   Rhea 10966, 10965; KEGG R01639; MetaNetX MNXR105255

Genes: XKS1, GRE3, XYL2

Subsystem: Xylose Metabolism